Curated lipid reactions of one Arabidopsis thaliana enzyme (SwissLipids):

- S-adenosyl-L-methionine + 2-methyl-6-phytyl-1,4-benzene-1,4-diol => H+ + S-adenosyl-L-homocysteine + 2,3-dimethyl-6-phytylbenzene-1,4-diol [RHEA:37980]
- 2-methyl-6-all-trans-nonaprenylbenzene-1,4-diol + S-adenosyl-L-methionine => S-adenosyl-L-homocysteine + H+ + plastoquinol-9 [RHEA:38000]

Name of this entry: VTE3 (2-methyl-6-phytyl-1,4-hydroquinone methyltransferase, chloroplastic, Q9LY74), Arabidopsis thaliana.